EC 1.17.4.1: ribonucleoside-diphosphate reductase (BRENDA) (part 5 of 10)
Reaction: 2'-deoxyribonucleoside 5'-diphosphate + thioredoxin disulfide + H2O = ribonucleoside 5'-diphosphate + thioredoxin

Protein in Mus musculus: studied in [Kucera 1982a, Kjoller Larsen 1982, Lammers 1983, Stubbe 1990a, Caras 1988, Thelander 1986, Fitzgerald 1984, Engström 1984, Kucera 1982b, Hamann 1998, Rova 1999, Reichard 2000, Yun 2002, Kashlan 2002, Cooperman 2003, He 2005, Fuertes 2005, Gautam 2006, Narvaez 2006, Rofougaran 2006, Kowol 2007, Holmgren 2010]; Ehrlich ascites tumor cells [Cory 1981, Sato 1984, Cory 1986, Cory 1985, Sato 1986, Cory 1982, Cory 1995]; wild-type and reductase inhibitor resistant L1210 cell line [carter 1989]; Rrm2 (P11157) (M2 subunit; BALB/3T3 cells, ATCC CCL 163) [Thelander 1989]; mutant line of T-lymphoma S49 cells [Gudas 1981]; recombinant enzyme [Schroeder 2005, Cooperman 2005]; female BALB/c mice and A/J mice [Heidel 2007]
Reaction and mechanism in Mus musculus: 2'-deoxyribonucleoside 5'-diphosphate + thioredoxin disulfide + H2O = ribonucleoside 5'-diphosphate + thioredoxin proposed mechanism [Lammers 1983]; 2'-deoxyribonucleoside 5'-diphosphate + thioredoxin disulfide + H2O = ribonucleoside 5'-diphosphate + thioredoxin (proposed mechanism) [Stubbe 1990a]; 2'-deoxyribonucleoside 5'-diphosphate + thioredoxin disulfide + H2O = ribonucleoside 5'-diphosphate + thioredoxin (postulated mechanism, radical cation intermediates) [Stubbe 1990a]; 2'-deoxyribonucleoside 5'-diphosphate + thioredoxin disulfide + H2O = ribonucleoside 5'-diphosphate + thioredoxin (allosteric regulation of the catalytic activity of subunit R1) [Reichard 2000]; 2'-deoxyribonucleoside 5'-diphosphate + thioredoxin disulfide + H2O = ribonucleoside 5'-diphosphate + thioredoxin (kinetics and mechanism of formation of the tyrosyl radical and micro-oxo-diiron cluster in the R2 subunit) [Yun 2002]
Natural substrates and products in Mus musculus: ribonucleoside diphosphate + reduced thioredoxin; comment, then products: enzyme catalyzes the first unique step in DNA synthesis 2'-deoxyribonucleoside diphosphate + oxidized thioredoxin + H2O [Lammers 1983]; ribonucleoside diphosphate + reduced thioredoxin -> 2'-deoxyribonucleoside diphosphate + oxidized thioredoxin + H2O (enzyme catalyzes the first unique step in DNA synthesis) [Cory 1986]; class Ia and Ib RNRs convert nucleoside diphosphates into 2'-deoxynucleoside diphosphates using glutaredoxin or thioredoxin as cofactor. Class II RNRs catalyze the same reaction but also convert nucleoside triphosphates to the correspondent 2'deoxy products, EC 1.17.4.2, overview [Holmgren 2010]; nucleoside 5'-diphosphate + glutaredoxin -> 2'-deoxynucleoside 5'-diphosphate + glutaredoxin disulfide + H2O (class I RNRs) [Holmgren 2010]; nucleoside 5'-diphosphate + NrdH-redoxin -> 2'-deoxynucleoside 5'-diphosphate + NrdH-redoxin disulfide + H2O (only class Ib RNRs) [Holmgren 2010]; nucleoside 5'-diphosphate + thioredoxin -> 2'-deoxynucleoside 5'-diphosphate + thioredoxin disulfide + H2O (class I and class II RNRs) [Holmgren 2010]
Substrates and products in Mus musculus: ADP + reduced thioredoxin => 2'-deoxy-ADP + oxidized thioredoxin + H2O [Kucera 1982a]; CDP + reduced thioredoxin => 2'-deoxy-CDP + oxidized thioredoxin + H2O [Kucera 1982a]; GDP + reduced thioredoxin => 2'-deoxy-GDP + oxidized thioredoxin + H2O [Kucera 1982a]; ribonucleoside diphosphate + reduced thioredoxin => 2'-deoxyribonucleoside diphosphate + oxidized thioredoxin + H2O [Kucera 1982a, Kjoller Larsen 1982, Cory 1981, Lammers 1983, Sato 1984, carter 1989, Cory 1986, Cory 1985, Sato 1986, Stubbe 1990a, Thelander 1989, Caras 1988, Thelander 1986, Fitzgerald 1984, Engström 1984, Kucera 1982b, Cory 1982, Gudas 1981, Cory 1995, Hamann 1998, Rova 1999]; UDP + reduced thioredoxin => 2'-deoxy-UDP + oxidized thioredoxin + H2O [Kucera 1982a]; ribonucleoside diphosphate + reduced thioredoxin enzyme catalyzes the first unique step in DNA synthesis; products: 2'-deoxyribonucleoside diphosphate + oxidized thioredoxin + H2O [Lammers 1983]; ribonucleoside diphosphate + reduced thioredoxin => 2'-deoxyribonucleoside diphosphate + oxidized thioredoxin + H2O (product: CDP, ADP and GDP are reduced very poorly in the absence of allosteric effectors) [Reichard 2000]; ribonucleoside diphosphate + reduced thioredoxin -> 2'-deoxyribonucleoside diphosphate + oxidized thioredoxin + H2O (CDP is the only substrate that is reduced with a significant activity even in the absence of allosteric effectors) [Kashlan 2002]; ADP + reduced thioredoxin -> 2'-dADP + thioredoxin disulfide + H2O [He 2005]; CDP + reduced thioredoxin -> 2'-dCDP + thioredoxin disulfide + H2O [He 2005]; no substrate activity for L-ribofuranosyl-adenine 5'-diphosphate [He 2005]; CDP + reduced dithiothreitol -> 2'-dCDP + oxidized dithiothreitol + H2O [Narvaez 2006]; the class I RNR active-site disulfide bridge between Cys225 and Cys462 must be reduced for a complete turnover. The electron required for this reduction is provided by a redox network, which involves a cysteine pair at the C-terminus of the R1 subunit, the thioredoxin or glutaredoxin system, and NADPH. For in vitro experiments, the disulfide bridge can be reduced by small thiol compounds such as DTT [Holmgren 2010]
Cofactors in Mus musculus: NADPH (slight stimulation) [Kucera 1982a]; Cobalamin (class II enzymes) [Holmgren 2010]; diferric(III)-tyrosyl radical cofactor (class I enzymes) [Holmgren 2010]; glutaredoxin (class Ia and Ib RNRs) [Holmgren 2010]; cofactor specificity and binding, role in reaction, overview [Holmgren 2010]; NrdH-redoxin (class Ib RNRs) [Holmgren 2010]; thioredoxin (class Ia and Ib RNRs and class II RNRs) [Holmgren 2010]
Metals and ions in Mus musculus: Iron [Lammers 1983]; additional information [Lammers 1983]; model of enzyme regulation by nucleoside 5'-triphosphates [Cory 1985]; Iron (2 iron atoms and a tyrosyl radical per 88000 Da subunit) [Stubbe 1990a]; the essential metallo-cofactor is a micro-oxo-micro-carboxylato-diiron cluster adjacent to a stable tyrosyl radical [Yun 2002]; Mg2+ [Kowol 2007]; Co2+ (class II enzymes contain cobalamin as cofactor) [Holmgren 2010]; Fe3+ (class I enzymes contain diferric(III)-tyrosyl radical cofactor) [Holmgren 2010]
Activators (+) in Mus musculus: adenyl-5'-yl-imidodiphosphate (maximal activation of CDP reduction at 4 mM) [Kucera 1982a]; ATP (reduction of CDP is dependent on ATP or adenyl-5'-yl iminodiphosphate) [Kucera 1982a]; dihydrolipoic acid (slight stimulation) [Kucera 1982a]; dithiothreitol (slight activation) [Kucera 1982a]; dTTP (stimulation of GDP reduction) [Kucera 1982a]; EDTA (reversible stimulation of GDP reduction, irreversible inhibition of CDP reduction) [Kucera 1982a]; enzyme of cells first treated with 2,6-dichlorophenolindophenol has a complete dependence on NADPH which can also be met by dithiothreitol or dihydrolipoic acid [Kucera 1982a]; ATP [Lammers 1983]; dCTP stimulation of UDP reduction [Lammers 1983]; dGTP stimulation of tubercidin diphosphate reduction [Lammers 1983]; dTTP stimulation of UDP reduction [Lammers 1983]; dTTP stimulation of CDP reduction [Lammers 1983]; dTTP stimulation of GDP reduction [Lammers 1983]; dTTP stimulation of purine riboside diphosphate reduction [Lammers 1983]; dTTP stimulation of 2,6-diaminopurine riboside reduction [Lammers 1983]; dTTP stimulation of 2-aminopurineriboside diphosphate reduction [Lammers 1983]; dTTP stimulation of benzimidazoleriboside diphosphate reduction [Lammers 1983]; overview: stimulation of various enzymes [Lammers 1983]; stimulation by effector nucleotides [Lammers 1983, Cory 1986]; stimulation with various substrates [Lammers 1983]; dITP (activation of ADP reduction) [Cory 1986]; adenyl-5'-yl-imidodiphosphate (can replace ATP as activator of CDP and UDP reduction) [Cory 1985]; ADP [Cory 1985]; dGDP (40% less effective than dGTP) [Cory 1985]; dGTP (activation of ADP reduction) [Cory 1985]; overview: nucleoside 5'-diphosphates as effectors of mammalian ribonucleotide reductase [Cory 1985]; dTTP [Sato 1986]; ATP (required for CDP reduction) [Reichard 2000]; dATP (stimulation of ADP reduction) [Reichard 2000]; dATP (6fold stimulation of GDP reduction) [Reichard 2000]; dGTP (required for ADP reduction) [Reichard 2000]; dTTP (required for GDP reduction) [Reichard 2000]; subunit R1 has 2 effector-binding sites per polypeptide chain: one activity site for dATP and ATP, with dATP-inhibiting and ATP-stimulating catalytic activity and a second specificity site for dATP, ATP, dTTP and dGTP directing substrate specificity [Reichard 2000]; dATP (0.2-0.4 mM, induces formation of dimers and tetramers of subunit R1, 1-2 mM, induces formation of hexamers of subunit R1) [Kashlan 2002]; comprehensive and quantitative model for allosteric control of mRR enzymatic activity based on molecular mass, ligand binding and enzyme activity studies [Cooperman 2003]
Inhibitors (-) in Mus musculus: ATP (4 mM, 50% inhibition of GDP reduction in the presence of dTTP) [Kucera 1982a]; bathophenanthroline sulfonate (5 mM, almost complete inhibition of CDP and GDP reduction) [Kucera 1982a]; dATP (0.0033 mM, 50% inhibition of CDP reduction, 0.0036 mM, 50% inhibition of GDP reduction; inhibition of CDP reduction) [Kucera 1982a]; dCTP (1 mM, 50% inhibition of CDP reduction) [Kucera 1982a]; dGTP (0.08 mM, 50% inhibition of CDP reduction, 0.19 mM, 50% inhibition of GDP reduction; inhibition of CDP reduction) [Kucera 1982a]; dTTP (0.2 mM, 50% inhibition of CDP reduction) [Kucera 1982a]; EDTA (reversible stimulation of GDP reduction, irreversible inhibition of CDP reduction) [Kucera 1982a]; Hydroxyurea (1 mM, 98 and 81% inhibition of CDP and GDP reduction respectively) [Kucera 1982a]; Mg2+ (1-5 mM, 10-20% inhibition of GDP reduction; inhibition of CDP reduction) [Kucera 1982a]; sodium arsenite (0.025 mM, almost complete inhibition of CDP reduction, 86% inhibition of GDP reduction) [Kucera 1982a]; Thenoyltrifluoroacetone (5 mM, almost complete inhibition of CDP and GDP reduction) [Kucera 1982a]; 2,3,4-trihydroxybenzohydroxamic acid (0.012 mM, 50% inhibition, hydroxyurea-resistant cells) [Kjoller Larsen 1982]; Hydroxyurea [Kjoller Larsen 1982, Lammers 1983, Stubbe 1990a]; Polyhydroxybenzohydroxamic acid [Kjoller Larsen 1982]; 1-Formylisoquinoline thiosemicarbazone (0.0006 mM, 81% inhibition, 0.1 mM desferal reverses inhibition) [Cory 1981]; 2,3-Dihydro-1H-pyrazolo[2,3-a]imidazole [Cory 1981, Lammers 1983]; 3,5-diamino-1H-1,2,4-triazole (2 mM, 41% inhibition, presence of 0.1 mM desferal potentiates inhibition; trivial name guanazole) [Cory 1981]; 4-Methyl-5-amino-1-formylisoquinoline thiosemicarbazone (0.0003 mM, 93% inhibition, 0.1 mM desferal reverses inhibition) [Cory 1981]; Hydroxyurea (2 mM, 93% inhibition, presence of 0.1 mM desferal potentiates inhibition) [Cory 1981]; inhibition of reductase by hydroxyurea, guanazole and pyrazolo-imidazole is potentiated by iron-chelating agents e.g. EDTA, desferrioxamine mesylate and 8-hydroxyquinoline, inhibition by 4-methyl-5-amino-1-formylisoquinoline thiosemicarbazone and 1-formylisoquinoline thiosemicarbazone is reversed by iron chelating agents [Cory 1981]; Periodate-oxidized inosine [Cory 1981]; pyrazoloimidazol (2 mM, 79% inhibition, presence of 0.1 mM desferal potentiates inhibition, inhibits the non-heme iron subunit) [Cory 1981]; 1,10-phenanthroline [Lammers 1983]; 3,5-diamino-1H-1,2,4-triazole trivial name guanazole [Lammers 1983]
Inhibitors (-) in Mus musculus: 4-Methyl-5-amino isoquinoline-1-carboxaldehyde thiosemicarbazone [Lammers 1983]; bathophenanthroline disulfonate [Lammers 1983]; Cibacron blue F3 GA [Lammers 1983]; EDTA [Lammers 1983]; ethyleneglycol-bis-(2-aminoethylether)-N,N,N',N'-tetraacetic acid trivial name EGTA [Lammers 1983]; glutathione analogs with aromatic substituents [Lammers 1983]; Isoquinoline-1-carboxaldehyde thiosemicarbazone [Lammers 1983]; meso-alpha,beta-Diphenylsuccinate [Lammers 1983]; overview: naturally occuring inhibitors e.g. proteins and nucleotides [Lammers 1983]; Pyridine-2-carboxaldehyde thiosemicarbazone [Lammers 1983]; pyridoxal 5'-phosphate/NaBH4 [Lammers 1983]; Thenoyltrifluoroacetone [Lammers 1983]; 2,3-Dihydro-1H-pyrazolo[2,3-a]imidazole (mechanism of inhibition) [Sato 1984]; 4-Methyl-5-amino isoquinoline-1-carboxaldehyde thiosemicarbazone (inhibits the non-heme iron subunit) [Sato 1984]; 4-Methyl-5-amino-1-formylisoquinoline thiosemicarbazone [Sato 1984]; H2O2 (0.01%, 81% inhibition) [Sato 1984]; Hydroxyurea (inhibits the non-heme iron subunit; mechanism of inhibition) [Sato 1984]; pyrazoloimidazol [Sato 1984]; L1210 cells with resistance to specific nucleotide reductase inhibitors [carter 1989]; 2',3'-dideoxy-ATP (less potent inhibitor than dATP, 0.1 mM, 50% inhibition of CDP reduction) [Cory 1986]; butylphenyl-dGTP (0.13 mM, 50% inhibition of ADP reduction) [Cory 1986]; dATP (inhibition of CDP, UDP, GDP and ADP reduction) [Cory 1986]; dITP (inhibition of CDP reduction) [Cory 1986]; N-ethylmaleimide (0.1 mM, 50% inhibition of intact enzyme, 0.05 mM, 50% inhibition of effector-binding subunit, 0.3 mM, 50% inhibition of non-heme iron subunit) [Cory 1986]; p-chloromercuribenzoate (0.35 mM, 50% inhibition of intact enzyme, 0.15 mM, 50% inhibition of effector-binding subunit, 1.5 mM, 50% inhibition of non-heme iron subunit) [Cory 1986]; dATP (inhibition of CDP reduction; inhibition of CDP, UDP, GDP and ADP reduction; noncompetitive inhibition vs. ADP, GDP and CDP) [Cory 1985]; dGTP (inhibition of GDP reduction) [Cory 1985]; dTTP (inhibition of ADP- CDP- and UDP reduction) [Cory 1985]; gamma-L-Glutaminyl-4-hydroxybenzene (naturally occuring quinol from spores of Agaricus bisporus, 0.76 mM, 50% inhibition) [Fitzgerald 1984]; glutaminyl-3,4-dihydroxybenzene (1.23 mM, 50% inhibition) [Fitzgerald 1984]; dATP (0.1 mM, 96% inhibition of CDP reductase activity in dextran sulfate-treated cells, 85% inhibition of GDP reductase activity) [Kucera 1982b]; monoclonal antibody raised against yeast tubulin (CDP reductase activity is inhibited to a greater extent than ADP, UDP or GDP reductase activity, antibody recognizes a specific sequence in the C-terminal region on the R2 subunit) [Cory 1995]
Inhibitors (-) in Mus musculus: NSFTLDADF (inhibition of CDP reductase activity, peptide corresponds to the C-terminal region of the R2 subunit and competes with binding of R2 to the R1 subunit) [Cory 1995]; dATP (strong inhibition of the ATP activated enzyme, complete inhibition of GDP reduction, inhibition of ADP reduction) [Reichard 2000]; comprehensive and quantitative model for allosteric control of mRR enzymatic activity based on molecular mass, ligand binding and enzyme activity studies [Cooperman 2003]; (-)-epicatechin (interacts with the R2 protein, leading to a loss of the tyrosyl radical EPR signal. Proliferation of cells exposed to (-)-epicatechin is downregulated, and deoxyribonucleotide levels are significantly diminished) [Schroeder 2005]; L-ADP (inhibition of D-ADP reduction, competitive inhibition of dGTP-dependent D-ADP reductase) [He 2005]; Fmoc(NCH3)PhgLDChaDF (inhibitor identified by competition with inhibitor N-AcFTLDADF and inhibition of enzyme activity) [Cooperman 2005]; FmocWFDF (inhibitor identified by competition with inhibitor N-AcFTLDADF and inhibition of enzyme activity) [Cooperman 2005]; FmocWVFF (inhibitor identified by competition with inhibitor N-AcFTLDADF and inhibition of enzyme activity) [Cooperman 2005]; N-AcFTLDADF (heptapeptide inhibitor based on subunit R2 C-terminus) [Cooperman 2005]; o-ClBzocFc[ELDK]DF (inhibitor identified by competition with inhibitor N-AcFTLDADF and inhibition of enzyme activity) [Cooperman 2005]; N-[[(3S,5S,7S,7aS)-7-([[3-(9H-fluoren-9-yl)propanoyl]oxy]methyl)-3-hydroxy-5-(2-methylpropoxy)hexahydropyrano[3,4-b]pyrrol-1(2H)-yl]acetyl]-L-alpha-aspartyl-L-phenylalanine (50% inhibition at 0.04-0.05 mM, bicyclic scaffold is necessary to maintain inhibitory activity) [Fuertes 2005]; dATP (0.05 mM, 10% residual activity) [Rofougaran 2006]; dGTP (0.1 mM, 12% residual activity) [Rofougaran 2006]; synthesis, characterization, and interaction with ribonucleotide reductase subunit R2 of gallium(III) and iron(III) complexes of alpha-N-heterocyclic thiosemicarbazones, overview, gallium(III) enhances, whereas iron(III) weakens the cytotoxicity of the ligands [Kowol 2007]; [FeCl4] 2-acetylpyridine N,N-dimethylthiosemicarbazone (Ga(III) and Fe(III) complexes destroy the tyrosyl radical of the presumed target ribonucleotide reductase) [Kowol 2007]; [FeCl4] 2-acetylpyridine N-pyrrolidinylthiosemicarbazone [Kowol 2007]; [FeCl4] acetylpyrazine N,N-dimethylthiosemicarbazone [Kowol 2007]; [FeCl4] acetylpyrazine N-piperidinylthiosemicarbazone [Kowol 2007]
Inhibitors (-) in Mus musculus: [FeCl4] acetylpyrazine N-pyrrolidinylthiosemicarbazone [Kowol 2007]; [GalCl2] 2-acetylpyridine N,N-dimethylthiosemicarbazone (Ga(III) and Fe(III) complexes destroy the tyrosyl radical of the presumed target ribonucleotide reductase) [Kowol 2007]; [GalCl2] 2-acetylpyridine N-pyrrolidinylthiosemicarbazone [Kowol 2007]; [GalCl2] acetylpyrazine N,N-dimethylthiosemicarbazone [Kowol 2007]; [GalCl2] acetylpyrazine N-piperidinylthiosemicarbazone [Kowol 2007]; [GalCl2] acetylpyrazine N-pyrrolidinylthiosemicarbazone [Kowol 2007]; caracemide [Holmgren 2010]; chlorambucil [Holmgren 2010]; cisplatin [Holmgren 2010]; Co2+ (RNR activity chelates with copper leading to inactivation) [Holmgren 2010]
Ki in Mus musculus: 1 mM for L-ADP [He 2005]
KM in Mus musculus: 0.05 mM for CDP [Kucera 1982a]; 0.24 mM for GDP [Kucera 1982a]
kcat in Mus musculus: 0.047 s-1 for CDP (CDP reduction in the absence of allosteric effectors) [Kashlan 2002]; 0.16 s-1 for CDP (CDP reduction in the presence of 1 mM ATP) [Kashlan 2002]; 0.26 s-1 for CDP (CDP reduction in the presence of 0.2 mM ATP) [Kashlan 2002]; 0.29 s-1 for CDP (CDP reduction in the presence of 4 mM ATP) [Kashlan 2002]
Specific activity in Mus musculus: extracts from hydroxyurea resistant cell line HU-7 exhibit a 13fold higher ADP reductase activity and a 5fold higher CDP reductase activity when compared to wild-type [carter 1989]; 0.062 µmol/min/mg (M1 subunit from a mutant cell line of S49 T-lymphoma cells) [Gudas 1981]; 116 µmol/min/mg (mutant R265Y, pH 7.5, 37°C) [Narvaez 2006]; 283 µmol/min/mg (mutant R265A, pH 7.5, 37°C) [Narvaez 2006]; 1100 µmol/min/mg (mutant R265E, pH 7.5, 37°C) [Narvaez 2006]; 2750 µmol/min/mg (wild-type, pH 7.5, 37°C) [Narvaez 2006]
Function in Mus musculus: the reaction of class I RNRs involves tyrosyl or cysteinyl radicals and requires aerobic conditions, while for class II RNRs the reaction involves deoxyadenosyl or cysteinyl radicals and is independent of oxygen [Holmgren 2010]
Localisation in Mus musculus: cytoplasm (M1 subunit is exclusively localized in cytoplasm) [Engström 1984]; intracellular (almost entirely) [Kucera 1982b]
Source tissue in Mus musculus: fibroblast [Kjoller Larsen 1982]; Ehrlich ascites carcinoma cell [Cory 1981, Lammers 1983, Sato 1984, Cory 1986, Cory 1985, Sato 1986, Cory 1982]; L-1210 cell (L1210 cells resistant to specific ribonucleotide reductase inhibitors) [carter 1989, Fitzgerald 1984]; L-cell (cell line) [carter 1989, Cory 1986, Cory 1985, Sato 1986, Fitzgerald 1984, Engström 1984, Kucera 1982b, Cory 1982, Gudas 1981]; L-1210 cell [Cory 1986, Cory 1985, Sato 1986, Engström 1984, Kucera 1982b, Cory 1982, Gudas 1981]; 3T6-Swiss albino cell [Engström 1984]; S49 cell (mutant line of S49 mouse T-lymphoma cells) [Gudas 1981]; Neuro2A-Luc cell (from A/J mice) [Heidel 2007]
Variants in Mus musculus: Y370F (mutation in R2 subunit, no activity) [Rova 1999]; Y370W (mutation in R2 subunit, point mutation does not affect the ability to form a normal diferric iron/tyrosyl radical center, 1.7% of wild-type activity probably due to slow radical transfer) [Rova 1999]; D57N (mutation in R1 subunit, in contrast to wild-type dATP stimulates CDP reduction, GDP reduction is inhibited by dGTP, ADP reduction is inhibited by dTTP similar to wild-type, this suggests that the mutant enzyme binds both ATP and dATP to the activity site but does not distinguish between them when it comes to catalysis) [Reichard 2000]; Y177F (tyrosyl residue involved in radical formation) [Yun 2002]; D57N (mutant of the catalytic subunit mR1 is not inhibited by dATP because of a block in the formation of R1(4b)) [Cooperman 2003]; R265A (mutant in subunit R2, about 10% of wild-type activity. Mutant is able to form stable tyrosyl radicals and bind subunit R1 with similar kinetics as wild-type) [Narvaez 2006]; R265E (mutant in subunit R2, about 40% of wild-type activity. Mutant is able to form stable tyrosyl radicals and bind subunit R1 with similar kinetics as wild-type) [Narvaez 2006]; R265Q (mutant in subunit R2, about 1% of wild-type activity. Mutant is able to form stable tyrosyl radicals and bind subunit R1 with similar kinetics as wild-type) [Narvaez 2006]; R265Y (mutant in subunit R2, about 4% of wild-type activity. Mutant is able to form stable tyrosyl radicals and bind subunit R1 with similar kinetics as wild-type) [Narvaez 2006]; transfection of RRM2 protein-expressing Hep-G2 cells with constructed potent siRNA, NM_009104, inhibitors of ribonucleotide reductase subunit RRM2 reduce cell proliferation in vitro and in vivo, overview [Heidel 2007]
Subunits in Mus musculus: enzyme in Ehrlich ascites tumor cells consits of two nonidentical subunits: an effector-binding subunit, EB, and a non-heme iron containing subunit, NHI, since their relative levels are not coordinately regulated the stoichiometry of the whole enzyme varies with the cell cycle [Sato 1986]; composition of the enzyme is not constant, but is altered in presence of effectors [Cory 1982]; large subunit R1 contains binding sites for substrates and allosteric effectors, smaller subunit R2 contains non-heme iron and a tyrosyl free-radical [Cory 1995, Rova 1999]; nucleotide binding to the specificity site drives formation of an active R1,2R2,2 dimer, ATP or dATP binding to the adenine-specific site results in formation of an inactive tetramer and ATP binding to the hexamerization site drives formation of an active R1,6R2,6 hexamer which is probably the major active form in mammalian cells [Kashlan 2002]; in presence of dTTP, subunit R1 forms dimers. In presence of dATP or ATP, subunit R1 forms hexamers of 544000 Da, which interact with the subunit R2 dimer to form an enzymatically active protein complex alpha6beta2. The complex can be in activated or inhibited state depending on whether ATP or dATP is bound. Complex alpha6beta2 is the major form of enzyme at physiological levels of subunits and nucleotides [Rofougaran 2006]; monomer or dimer (alpha or alpha2, class II RNRs) [Holmgren 2010]; structure comparisons of classI-III RNRs, model for the subunit organization of RNRs, overview [Holmgren 2010]; tetramer (alpha2beta2, class I RNRs) [Holmgren 2010]
Stability in Mus musculus: effector-binding subunit of mammalia is more sensitive to proteolysis by chymotrypsin, to heating at 55°C and to sulfhydryl reagents e.g. p-chloromercuribenzoate and N-ethylmaleimide, than the nonheme iron subunit, the latter is more sensitive to trypsin treatment [Sato 1986]
Cloning in Mus musculus: expression of M1 mutant cDNA containing a G to A transition at codon 57 in chinese hamster ovary cells [Thelander 1989]; nearly full length cDNA of M1 and M2 subunits, expression of M2 subunit in mouse 3T6 cells and monkey COS-7 cells [Thelander 1986]; expression of Y370F and Y370W mutant enzymes in Escherichia coli [Rova 1999]; expression of wild-type and Y177F mutant subunit R2 in Escherichia coli [Yun 2002]; expression analysis of mouse RRM2 protein in Hep-G2 cells [Heidel 2007]
Purification in Mus musculus: Novikoff ascites tumor cells, partial [Kucera 1982a]; M1 subunit from a mutant cell line of S49 T-lymphoma cells [Gudas 1981]; chimeric R2 genes in which C-terminal sequences in Escherichia coli subunit R2 are replaced by C-terminal sequences from the mouse subunit R2 [Hamann 1998]; Y370F and Y370w mutant enzymes [Rova 1999]
Application in Mus musculus: medicine (in transgenic mice expressing xanthine oxidase regulatory subunit RRM1, carcinogen-induced lung tumor formation is significantly suppressed. RRM1 transgenic animals repair chemically induced DNA damage with greater efficiency than control animals) [Gautam 2006]; medicine (ribonucleotide reductase is a therapeutic target for DNA replication-dependent diseases such as cancer in humans) [Heidel 2007]
Names used in Mus musculus: class Ia RR [Cooperman 2003]; mRR [Cooperman 2003]; RNR [Kowol 2007]; class Ia RNR [Holmgren 2010]; class Ib RNR [Holmgren 2010]; class II RNR (cf. EC 1.17.4.2) [Holmgren 2010]

References:
[Kucera 1982a] Kucera, R.; Paulus, H. Studies on ribonucleoside-diphosphate reductase in permeable animal cells. II. Catalytic and regulatory properties of the enzyme in mouse L cells (1982), Arch. Biochem. Biophys., 214, 114-123.
[Kjoller Larsen 1982] Kjoller Larsen, I.; Sj๖berg, B.M.; Thelander, L. Characterization of the active site of ribonucleotide reductase of Escherichia coli, bacteriophage T4 and mammalian cells by inhibition studies with hydroxyurea analogues (1982), Eur. J. Biochem., 125, 75-81.
[Cory 1981] Cory, J.G.; Sato, A.; Lasater, L. Specific inhibition of the subunits of ribonucleotide reductase as a new approach to combination chemotherapy (1981), Adv. Enzyme Regul., 19, 139-150.
[Lammers 1983] Lammers, M.; Follmann, H. The ribonucleotide reductases - a unique group of metalloenzymes essential for cell proliferation (1983), Struct. Bonding, 54, 27-91.
[Sato 1984] Sato, A.; Bacon, P.E.; Cory, J.G. Studies on the differential mechanisms of inhibition of ribonucleotide reductase by specific inhibitors of the non-heme iron subunit (1984), Adv. Enzyme Regul., 22, 231-241.
[carter 1989] carter, G.L.; Cory, J.G. Selective resistance of L1210 cell lines to inhibitors directed at the subunits of ribonucleotide reductase (1989), Adv. Enzyme Regul., 29, 123-139.
[Cory 1986] Cory, J.G.; Sato, A.; Brown, N.C. Protein properties of the subunits of ribonucleotide reductase and the specificity of the allosteric site(s) (1986), Adv. Enzyme Regul., 25, 3-19.
[Cory 1985] Cory, J.G.; Rey, D.A.; Carter, G.L.; Bacon, P.E. Nucleoside 5'-diphosphates as effectors of mammalian ribonucleotide reductase (1985), J. Biol. Chem., 260, 12001-12007.
[Sato 1986] Sato, A.; Cory, J.G. Differential sensitivities of the subunits of mammalian ribonucleotide reductase to proteases, sulfhydryl reagents, and heat (1986), Arch. Biochem. Biophys., 244, 572-579.
[Stubbe 1990a] Stubbe, J. Ribonucleotide reductases (1990), Adv. Enzymol. Relat. Areas Mol. Biol., 63, 349-419.
[Thelander 1989] Thelander, M.; Thelander, L. Molecular cloning and expression of the functional gene encoding the M2 subunit of mouse ribonucleotide reductase: a new dominant marker gene (1989), EMBO J., 8, 2475-2479.
[Caras 1988] Caras, I.W.; Martin, D.W. Molecular cloning of the cDNA for a mutant mouse ribonucleotide reductase M1 that produces a dominant mutator phenotype in mammalian cells (1988), Mol. Cell. Biol., 8, 2698-2704.
[Thelander 1986] Thelander, L.; Berg, P. Isolation and characterization of expressible cDNA clones encoding the M1 and M2 subunits of mouse ribonucleotide reductase (1986), Mol. Cell. Biol., 6, 3433-3442.
[Fitzgerald 1984] Fitzgerald, G.B.; Rosowsky, A.; Wick, M.M. Inhibition of ribonucleotide reductase by naturally occurring quinols from spores of Agaricus bisporus (1984), Biochem. Biophys. Res. Commun., 120, 1008-1014.
[Engström 1984] Engström, Y.; Rozell, B.; Hansson, H.A.; Stemme, S.; Thelander, L. Localization of ribonucleotide reductase in mammalian cells (1984), EMBO J., 3, 863-867.
[Kucera 1982b] Kucera, R.; Paulus, H. Studied on ribonucleoside-diphosphate reductase in permeable animal cells. I. Reversible permeabilization of mouse L cells with dextran sulfate (1982), Arch. Biochem. Biophys., 214, 102-113.
[Cory 1982] Cory, J.G.; Fleischer, A.E. The molecular weight of Ehrlich tumor cell ribonucleotide reductase and its subunits: effector-induced changes (1982), Arch. Biochem. Biophys., 217, 546-551.
[Gudas 1981] Gudas, L.; Eriksson, S.; Ullman, B.; Martin, D. Purification of a mutant ribonucleotide reductase from cultured mouse T-lymphoma cells (1981), Adv. Enzyme Regul., 19, 129-137.
[Cory 1995] Cory, J.G.; Cory, A.H.; Downes, D.L. Differential substrate properties of mammalian ribonucleotide reductase (1995), Purine and pyrimidine metabolism in man VIII ed. (Sahota A. and Taylor M. ed.), , 631-635.
[Hamann 1998] Hamann, C.S.; Lentainge, S.; Li, L.S.; Salem, J.S.; Yang, F.D.; Cooperman, B.S. Chimeric small subunit inhibitors of mammalian ribonucleotide reductase: a dual function for the R2 C-terminus? (1998), Protein Eng., 11, 219-224.
[Rova 1999] Rova, U.; Adrait, A.; Potsch, S.; Graslund, A.; Thelander, L. Evidence by mutagenesis that Tyr370 of the mouse ribonucleotide reductase R2 protein is the connecting link in the intersubunit radical transfer pathway (1999), J. Biol. Chem., 274, 23746-23751.
[Reichard 2000] Reichard, P.; Eliasson, R.; Ingemarson, R.; Thelander, L. Cross-talk between the allosteric effector-binding sites in mouse ribonucleotide reductase (2000), J. Biol. Chem., 275, 33021-33026.
[Yun 2002] Yun, D.; Krebs, C.; Gupta, G.P.; Iwig, D.F.; Huynh, B.H.; Bollinger, J.M., Jr. Facile electron transfer during formation of cluster x and kinetic competence of x for tyrosyl radical production in protein R2 of ribonucleotide reductase from mouse (2002), Biochemistry, 41, 981-990.
[Kashlan 2002] Kashlan, O.B.; Scott, C.P.; Lear, J.D.; Cooperman, B.S. A comprehensive model for the allosteric regulation of mammalian ribonucleotide reductase. Functional consequences of ATP- and dATP-induced oligomerization of the large subunit (2002), Biochemistry, 41, 462-474.
[Cooperman 2003] Cooperman, B.S.; Kashlan, O.B. A comprehensive model for the allosteric regulation of class Ia ribonucleotide reductases (2003), Adv. Enzyme Regul., 43, 167-182.
[Schroeder 2005] Schroeder, P.; Voevodskaya, N.; Klotz, L.O.; Brenneisen, P.; Graslund, A.; Sies, H. Loss of the tyrosyl radical in mouse ribonucleotide reductase by (-)-epicatechin (2005), Biochem. Biophys. Res. Commun., 326, 614-617.
[He 2005] He, J.; Roy, B.; Perigaud, C.; Kashlan, O.B.; Cooperman, B.S. The enantioselectivities of the active and allosteric sites of mammalian ribonucleotide reductase (2005), FEBS J., 272, 1236-1242.
[Cooperman 2005] Cooperman, B.S.; Gao, Y.; Tan, C.; Kashlan, O.B.; Kaur, J. Peptide inhibitors of mammalian ribonucleotide reductase (2005), Adv. Enzyme Regul., 45, 112-125.
[Fuertes 2005] Fuertes, M.J.; Kaur, J.; Deb, P.; Cooperman, B.S.; Smith, A.B. Design, synthesis, and evaluation of octahydropyranopyrrole-based inhibitors of mammalian ribonucleotide reductase (2005), Bioorg. Med. Chem. Lett., 15, 5146-5149.
[Gautam 2006] Gautam, A.; Bepler, G. Suppression of lung tumor formation by the regulatory subunit of ribonucleotide reductase (2006), Cancer Res., 66, 6497-6502.
[Narvaez 2006] Narvaez, A.J.; Voevodskaya, N.; Thelander, L.; Graeslund, A. The involvement of Arg265 of mouse ribonucleotide reductase R2 protein in proton transfer and catalysis (2006), J. Biol. Chem., 281, 26022-26028.
[Rofougaran 2006] Rofougaran, R.; Vodnala, M.; Hofer, A. Enzymatically active mammalian ribonucleotide reductase exists primarily as an alpha6beta2 octamer (2006), J. Biol. Chem., 281, 27705-27711.
[Heidel 2007] Heidel, J.D.; Liu, J.Y.; Yen, Y.; Zhou, B.; Heale, B.S.; Rossi, J.J.; Bartlett, D.W.; Davis, M.E. Potent siRNA inhibitors of ribonucleotide reductase subunit RRM2 reduce cell proliferation in vitro and in vivo (2007), Clin. Cancer Res., 13, 2207-2215.
[Kowol 2007] Kowol, C.R.; Berger, R.; Eichinger, R.; Roller, A.; Jakupec, M.A.; Schmidt, P.P.; Arion, V.B.; Keppler, B.K. Gallium(III) and iron(III) complexes of alpha-N-heterocyclic thiosemicarbazones: synthesis, characterization, cytotoxicity, and interaction with ribonucleotide reductase (2007), J. Med. Chem., 50, 1254-1265.
[Holmgren 2010] Holmgren, A.; Sengupta, R. The use of thiols by ribonucleotide reductase (2010), Free Radic. Biol. Med., 49, 1617-1628.